(E)-2-epi-beta-caryophyllene synthase
EC 4.2.3.137
Class: Lyases > Carbon-oxygen lyases > Acting on phosphates
Systematic name: (2E,6E)-farnesyl-diphosphate diphosphate-lyase (cyclizing, (E)-2-epi-beta-caryophyllene-forming)
Also called: 2-epi-(E)-beta-caryophyllene synthase; SmMTPSL26

[Reaction]
* (2E,6E)-farnesyl diphosphate = (E)-2-epi-beta-caryophyllene + diphosphate

[Reactions in KEGG]
* trans,trans-Farnesyl diphosphate <=> (E)-2-epi-beta-Caryophyllene + Diphosphate (R10273)

[Substrates]
* (2E,6E)-farnesyl diphosphate

[Products]
* (E)-2-epi-beta-caryophyllene; diphosphate

[Pathways]
* Sesquiterpenoid and triterpenoid biosynthesis (map00909)

[Comment]
* Isolated from the plant Selaginella moellendorfii. The enzyme also gives two other sesquiterpenoids.

[Orthologs]
* (E)-2-epi-beta-caryophyllene synthase (MTPSL26, K18112)

[History]
* EC 4.2.3.137 created 2012

[References]
* Li G et al. Nonseed plant Selaginella moellendorffi [corrected] has both seed plant and microbial types of terpene synthases. Proc Natl Acad Sci U S A 109:14711-5 (2012) PMID:22908266
